Causal activity model. Organism: Homo sapiens.

1. G protein-coupled receptor activity, enabled by GPR35 [PMID 35148838]
   input: GNAI1 [PMID 35148838]
   occurs in: plasma membrane [PMID 16754668]
   part of: neutrophil chemotaxis (part of adenylate cyclase-inhibiting G protein-coupled receptor signaling pathway) [PMID 35148838]
   small-molecule activator (+): (5-hydroxyindol-3-yl)acetate
   directly positively regulates (+) step 2 (GNAI1 G protein activity) [PMID 35148838]
2. G protein activity, enabled by GNAI1 [PMID 33762731]
   occurs in: cytoplasmic side of plasma membrane [PMID 17635935]
   part of: adenylate cyclase-inhibiting G protein-coupled receptor signaling pathway [PMID 34239069]
   directly negatively regulates (-) step 3 (ADCY6 adenylate cyclase activity) [GO_REF:0000024]
3. adenylate cyclase activity, enabled by ADCY6 [PMID 17916776, PMID 23842570]
   output: 3',5'-cyclic AMP [PMID 17916776, PMID 23842570]
   part of: adenylate cyclase-inhibiting G protein-coupled receptor signaling pathway [GO_REF:0000024]
4. primary methylamine oxidase activity, enabled by MAOA [PMID 20493079]
   serotonin(1+) => (5-hydroxyindol-3-yl)acetaldehyde [PMID 20493079]
   part of: serotonin catabolic process [PMID 20493079]
5. aldehyde dehydrogenase (NAD+) activity, enabled by ALDH9A1 [PMID 1799975]
   (5-hydroxyindol-3-yl)acetaldehyde => (5-hydroxyindol-3-yl)acetate [PMID 1799975]
   part of: serotonin catabolic process [PMID 1799975]

Gene products: ADCY6, ALDH9A1, GNAI1, GPR35, MAOA

Model: GPR35-mediated signaling via G-alpha-i (inhibitory), inhibiting adenylate cyclase following activation by serotonin metabolite 5-hydroxyindoleacetic acid (5-HIAA) (Human).